RHEA:13797: dolichyl-phosphatase

Enzyme classification: EC 3.1.3.51, dolichyl-phosphatase
Equation: a di-trans,poly-cis-dolichyl phosphate + H2O = a di-trans,poly-cis-dolichol + phosphate
Left side:
- a di-trans,poly-cis-dolichyl phosphate: POLYMER:19498; formula C20H35O4P(C5H8)n-1, charge (-2)(0)n-1; polymer of CHEBI:57683
- H2O [water]: CHEBI:15377; formula H2O, charge 0; SMILES O
Right side:
- a di-trans,poly-cis-dolichol: POLYMER:19495; formula C20H36O(C5H8)n-1, charge (0)(0)n-1; polymer of CHEBI:16091
- phosphate [hydrogenphosphate]: CHEBI:43474; formula HO4P, charge -2; SMILES O=P([O-])([O-])O
Status: approved, chemically balanced.
Gene Ontology function: GO:0047873 dolichyl-phosphatase activity
Cross-references: MetaCyc DOLICHYL-PHOSPHATASE-RXN; KEGG R01003

Literature: PMID:229909, PMID:6257694, PMID:6243292
